iSFV_1184: Cofactor and Prosthetic Group Biosynthesis
Organism: Shigella flexneri 5 str. 8401
217 reactions and 173 genes.

- Apoprotein + CoA → Acyl carrier protein + H+ + Adenosine 3',5'-bisphosphate in the cytosol. Acyl-carrier protein synthase (EC 2.7.8.7), encoded by yhhU or acpS.
- Chorismate + L-Glutamine → 4-amino-4-deoxychorismate + L-Glutamate in the cytosol. 4-amino-4-deoxychorismate synthase (EC 2.6.1.85), encoded by pabA and pabB.
- 4-amino-4-deoxychorismate → 4-Aminobenzoate + H+ + Pyruvate in the cytosol. 4-aminobenzoate synthase (EC 4.1.3.38), encoded by pabC.
- 4-Aminobenzoate + 6-hydroxymethyl-dihydropterin pyrophosphate → Dihydropteroate + Diphosphate in the cytosol. Dihydropteroate synthase (EC 2.5.1.15), encoded by folP.
- ATP + Dihydropteroate + L-Glutamate → ADP + 7,8-Dihydrofolate + H+ + Phosphate in the cytosol. Dihydrofolate synthase (EC 6.3.2.12, 6.3.2.17), encoded by folC.
- 7,8-Dihydrofolate + H+ + NADPH ⇌ NADP+ + 5,6,7,8-Tetrahydrofolate in the cytosol. Dihydrofolate reductase (EC 1.5.1.3), encoded by ydgB or folA.
- Glyceraldehyde 3-phosphate + H+ + Pyruvate → CO2 + 1-deoxy-D-xylulose 5-phosphate in the cytosol. 1-deoxy-D-xylulose 5-phosphate synthase (EC 2.2.1.7), encoded by dxs.
- 1-deoxy-D-xylulose 5-phosphate + H+ + NADPH → 2-C-methyl-D-erythritol 4-phosphate + NADP+ in the cytosol. 1-deoxy-D-xylulose reductoisomerase (EC 1.1.1.267), encoded by yaeM.
- 2-C-methyl-D-erythritol 4-phosphate + CTP + H+ → 4-(cytidine 5'-diphospho)-2-C-methyl-D-erythritol + Diphosphate in the cytosol. 2-C-methyl-D-erythritol 4-phosphate cytidylyltransferase (EC 2.7.7.60), encoded by ygbP.
- 4-(cytidine 5'-diphospho)-2-C-methyl-D-erythritol + ATP → 2-phospho-4-(cytidine 5'-diphospho)-2-C-methyl-D-erythritol + ADP + H+ in the cytosol. 4-(cytidine 5'-diphospho)-2-C-methyl-D-erythritol kinase (EC 2.7.1.148), encoded by ychB.
- 2-phospho-4-(cytidine 5'-diphospho)-2-C-methyl-D-erythritol → 2-C-methyl-D-erythritol 2,4-cyclodiphosphate + CMP in the cytosol. 2-C-methyl-D-erythritol 2,4-cyclodiphosphate synthase (EC 4.6.1.12), encoded by ygbB.
- 2-C-methyl-D-erythritol 2,4-cyclodiphosphate + 2 Flavodoxin reduced + H+ → 2 Flavodoxin semi oxidized + 1-hydroxy-2-methyl-2-(E)-butenyl 4-diphosphate + H2O in the cytosol. 2C-methyl-D-erythritol 2,4 cyclodiphosphate dehydratase, encoded by (fldB and gcpE) or (fldA and gcpE).
- 1-hydroxy-2-methyl-2-(E)-butenyl 4-diphosphate + H+ + NADH → Dimethylallyl diphosphate + H2O + NAD+ in the cytosol. 1-hydroxy-2-methyl-2-(E)-butenyl 4-diphosphate reductase (dmpp) (EC 1.17.1.2), encoded by lytB.
- Dimethylallyl diphosphate + Isopentenyl diphosphate → Geranyl diphosphate + Diphosphate in the cytosol. Dimethylallyltranstransferase (EC 2.5.1.1), encoded by ispA.
- Geranyl diphosphate + Isopentenyl diphosphate → Farnesyl diphosphate + Diphosphate in the cytosol. Geranyltranstransferase (EC 2.5.1.10), encoded by ispA.
- Farnesyl diphosphate + 5 Isopentenyl diphosphate → All-trans-Octaprenyl diphosphate + 5 Diphosphate in the cytosol. Octaprenyl pyrophosphate synthase (EC 2.5.1.90), encoded by ispB.
- 1,4-Dihydroxy-2-naphthoate + H+ + All-trans-Octaprenyl diphosphate → 2-Demethylmenaquinol 8 + CO2 + Diphosphate in the cytosol. 1,4-dihydroxy-2-naphthoate octaprenyltransferase (EC 2.5.1.74), encoded by menA.
- 2-Demethylmenaquinol 8 + S-Adenosyl-L-methionine → S-Adenosyl-L-homocysteine + H+ + Menaquinol 8 in the cytosol. S-adenosylmethione:2-demthylmenaquinole methyltransferase (menaquinone 8) (EC 2.1.1.163), encoded by ubiE.
- 4-Hydroxybenzoate + All-trans-Octaprenyl diphosphate → 3-Octaprenyl-4-hydroxybenzoate + Diphosphate in the cytosol. Hydroxybenzoate octaprenyltransferase (EC 2.5.1.39), encoded by ubiA.
- 3-Octaprenyl-4-hydroxybenzoate + H+ → 2-Octaprenylphenol + CO2 in the cytosol. Octaprenyl-hydroxybenzoate decarboxylase (EC 4.1.1.98), encoded by yigC and ubiX.
- 2-Octaprenylphenol + 0.5 O2 → 2-Octaprenyl-6-hydroxyphenol in the cytosol. 2-Octaprenylphenol hydroxylase, encoded by yigR.
- 2-Octaprenyl-6-hydroxyphenol + S-Adenosyl-L-methionine → 2-Octaprenyl-6-methoxyphenol + S-Adenosyl-L-homocysteine + H+ in the cytosol. 2-octaprenyl-6-hydroxyphenol methylase (EC 2.1.1.222), encoded by ubiG.
- 2-Octaprenyl-6-methoxyphenol + 0.5 O2 → 2-Octaprenyl-6-methoxy-1,4-benzoquinol in the cytosol. 2-octaprenyl-6-methoxyphenol hydroxylase, encoded by ubiH.
- 2-Octaprenyl-6-methoxy-1,4-benzoquinol + S-Adenosyl-L-methionine → 2-Octaprenyl-3-methyl-6-methoxy- 1,4-benzoquinol + S-Adenosyl-L-homocysteine + H+ in the cytosol. 2-Octaprenyl-6-methoxy-benzoquinol methylase (EC 2.1.1.201), encoded by ubiE.
- 2-Octaprenyl-3-methyl-6-methoxy- 1,4-benzoquinol + 0.5 O2 → 2-Octaprenyl-3-methyl-5-hydroxy-6-methoxy-1,4-benzoquinol in the cytosol. 2-Octaprenyl-3-methyl-6-methoxy-1,4-benzoquinol hydroxylase, encoded by yleB.
- 2-Octaprenyl-3-methyl-5-hydroxy-6-methoxy-1,4-benzoquinol + S-Adenosyl-L-methionine → S-Adenosyl-L-homocysteine + H+ + Ubiquinol-8 in the cytosol. 3-Dimethylubiquinonol 3-methyltransferase (EC 2.1.1.64), encoded by ubiG.
- 2-Octaprenyl-3-methyl-6-methoxy- 1,4-benzoquinol + 2 ATP + 3 H2O + NAD+ → 2-Octaprenyl-3-methyl-5-hydroxy-6-methoxy-1,4-benzoquinol + 2 ADP + 3 H+ + NADH + 2 Phosphate in the cytosol. 2-Octaprenyl-3-methyl-6-methoxy-1,4-benzoquinol hydroxylase (anaerobic), no gene assigned.
- 2-Octaprenyl-6-methoxyphenol + 2 ATP + 3 H2O + NAD+ → 2-Octaprenyl-6-methoxy-1,4-benzoquinol + 2 ADP + 3 H+ + NADH + 2 Phosphate in the cytosol. 2-octaprenyl-6-methoxyphenol hydroxylase (anaerobic), no gene assigned.
- 2-Octaprenylphenol + 2 ATP + 3 H2O + NAD+ → 2-Octaprenyl-6-hydroxyphenol + 2 ADP + 3 H+ + NADH + 2 Phosphate in the cytosol. 2-Octaprenylphenol hydroxylase (anaerobic), no gene assigned.
- Farnesyl diphosphate + 8 Isopentenyl diphosphate → 8 Diphosphate + Undecaprenyl diphosphate in the cytosol. Undecaprenyl diphosphate synthase (EC 2.5.1.31), encoded by yaeS.
- Isopentenyl diphosphate ⇌ Dimethylallyl diphosphate in the cytosol. Isopentenyl-diphosphate D-isomerase (EC 5.3.3.2), encoded by SFV_2937.
- 1-hydroxy-2-methyl-2-(E)-butenyl 4-diphosphate + H+ + NADH → H2O + Isopentenyl diphosphate + NAD+ in the cytosol. 1-hydroxy-2-methyl-2-(E)-butenyl 4-diphosphate reductase (ipdp) (EC 1.17.1.2), encoded by lytB.
- 2-C-methyl-D-erythritol 2,4-cyclodiphosphate + NADH → 1-hydroxy-2-methyl-2-(E)-butenyl 4-diphosphate + H2O + NAD+ in the cytosol. 2C-methyl-D-erythritol 2,4 cyclodiphosphate dehydratase, encoded by gcpE.
- 1-deoxy-D-xylulose 5-phosphate + NAD+ + O-Phospho-4-hydroxy-L-threonine → CO2 + 2 H2O + H+ + NADH + Pyridoxine 5'-phosphate + Phosphate in the cytosol. Pyridoxine 5'-phosphate synthase, encoded by pdxA and pdxJ.
- H2O + Pyridoxine 5'-phosphate → Phosphate + Pyridoxine in the cytosol. Pyridoxine 5-phosphate phosphatase (EC 3.1.3.74), encoded by ybhA.
- ATP + Pyridoxine → ADP + H+ + Pyridoxine 5'-phosphate in the cytosol. Pyridoxine kinase (EC 2.7.1.35), encoded by pdxK.
- NAD+ + Pyridoxine 5'-phosphate → H+ + NADH + Pyridoxal 5'-phosphate in the cytosol. Pyridoxine 5'-phosphate oxidase (anaerboic, no gene assigned.
- D-Alanine + Pyridoxal 5'-phosphate → Pyridoxamine 5'-phosphate + Pyruvate in the cytosol. D-alanine transaminase, encoded by glyA or ybjU.
- H2O + Pyridoxamine 5'-phosphate → Phosphate + Pyridoxamine in the cytosol. Hypothetical enyme (EC 3.1.3.74), no gene assigned.
- ATP + Pyridoxamine → ADP + H+ + Pyridoxamine 5'-phosphate in the cytosol. Pyridoxamine kinase (EC 2.7.1.35), encoded by pdxK.
- H2O + O2 + Pyridoxamine 5'-phosphate → Hydrogen peroxide + Ammonium + Pyridoxal 5'-phosphate in the cytosol. Pyridoxamine 5'-phosphate oxidase (EC 1.4.3.5), encoded by pdxH.
- L-Alanine + Pyridoxal 5'-phosphate → Pyridoxamine 5'-phosphate + Pyruvate in the cytosol. Alanine transaminase, encoded by ybjU or glyA.
- H2O + Pyridoxal 5'-phosphate → Phosphate + Pyridoxal in the cytosol. Pyridoxal 5-phosphate phosphatase (EC 3.1.3.74), encoded by cof or yigL or ybhA.
- ATP + Pyridoxal → ADP + H+ + Pyridoxal 5'-phosphate in the cytosol. Pyridoxal kinase (EC 2.7.1.35), encoded by pdxY or pdxK.
- O2 + Pyridoxine 5'-phosphate → Hydrogen peroxide + Pyridoxal 5'-phosphate in the cytosol. Pyridoxine 5'-phosphate oxidase (EC 1.4.3.5), encoded by pdxH.
- ATP + Dehydroglycine + 1-deoxy-D-xylulose 5-phosphate + H+ + IscS with bound sulfur + NADPH → 4-Methyl-5-(2-phosphoethyl)-thiazole + AMP + CO2 + 2 H2O + IscS sulfur acceptor protein + NADP+ + Diphosphate in the cytosol. Thiazole phosphate synthesis, encoded by yfhO and thiF and thiH and yajK and thiS.
- 2-Methyl-4-amino-5-hydroxymethylpyrimidine diphosphate + 4-Methyl-5-(2-phosphoethyl)-thiazole + H+ → Diphosphate + Thiamin monophosphate in the cytosol. Thiamine-phosphate diphosphorylase (EC 2.5.1.3), encoded by thiE.
- ATP + Thiamin monophosphate → ADP + Thiamine diphosphate in the cytosol. Thiamine-phosphate kinase (EC 2.7.4.16), encoded by thiL.
- H2O + Thiamine diphosphate → H+ + Phosphate + Thiamin monophosphate in the cytosol. Thiamin pyrophosphatase (EC 3.6.1.-, 3.6.1.15), encoded by SFV_1169.
- ADP + H+ + Thiamine diphosphate → Adenosine thiamine triphosphate + Phosphate in the cytosol. ThDP adenylyl transferase (EC 2.7.7), no gene assigned.
- L-Cysteine + IscS sulfur acceptor protein → L-Alanine + IscS with bound sulfur in the cytosol. ISC Cysteine desulfuration, encoded by yfhO.
- L-Alanine + Pimeloyl-[acyl-carrier protein] → 8-Amino-7-oxononanoate + Acyl carrier protein + CO2 in the cytosol. 8-amino-7-oxononanoate synthase (EC 2.3.1.47), encoded by bioF.
- 8-Amino-7-oxononanoate + S-Adenosyl-L-methionine ⇌ S-Adenosyl-4-methylthio-2-oxobutanoate + 7,8-Diaminononanoate in the cytosol. Adenosylmethionine-8-amino-7-oxononanoate transaminase (EC 2.6.1.62), encoded by bioA.
- ATP + CO2 + 7,8-Diaminononanoate → ADP + Dethiobiotin + 3 H+ + Phosphate in the cytosol. Dethiobiotin synthase (EC 6.3.3.3), encoded by bioD.
- [2Fe-2S] iron-sulfur cluster + S-Adenosyl-L-methionine + Dethiobiotin → [2Fe-1S] desulfurated iron-sulfur cluster + Biotin + 5'-Deoxyadenosine + H+ + L-Methionine in the cytosol. Biotin synthase, encoded by bioB.
- [2Fe-1S] desulfurated iron-sulfur cluster + IscS with bound sulfur + IscU scaffold protein → 4 H+ + IscS sulfur acceptor protein + IscU with bound [2Fe-2S] cluster in the cytosol. ISC [2Fe-2S] regeneration, encoded by yfhO and SFV_2577.
- FADH2 + 2 Fe2+ + 2 IscS with bound sulfur + IscU with bound [2Fe-2S] cluster → FAD + 6 H+ + 2 IscS sulfur acceptor protein + IscU with two bound [2Fe-2S] clusters in the cytosol. ISC [2Fe-2S] Synthesis II, encoded by cyaY and yfhO and SFV_2577.
- FADH2 + 2 H+ + IscU with two bound [2Fe-2S] clusters → FAD + IscU with bound [4Fe-4S] cluster in the cytosol. ISC [4Fe-4S] Reduction, encoded by SFV_2577.
- 4 H+ + IscU with bound [4Fe-4S] cluster → [4Fe-4S] iron-sulfur cluster + IscU scaffold protein in the cytosol. ISC [4Fe-4S] Transfer, encoded by yfhF and SFV_2577.
- 2 [4Fe-4S] iron-sulfur cluster + Hydrogen peroxide + 2 H+ → 2 [3Fe-4S] damaged iron-sulfur cluster + 2 Iron (Fe3+) + 2 H2O in the cytosol. Iron-sulfur cluster damage (peroxide, spontaneous), spontaneous (no gene).
- [3Fe-4S] damaged iron-sulfur cluster + Fe2+ → [4Fe-4S] iron-sulfur cluster in the cytosol. Iron-sulfur cluster repair, encoded by ytfE.
- 2 [4Fe-4S] iron-sulfur cluster + 2 H+ + 2 Nitric oxide → 2 [3Fe-4S] damaged iron-sulfur cluster + 2 Iron (Fe3+) + H2O + Nitrous oxide in the cytosol. Iron-sulfur cluster damage (nitrous oxide, spontaneous), spontaneous (no gene).
- FADH2 + 2 Iron (Fe3+) → FAD + 2 Fe2+ + 2 H+ in the cytosol. Fe(III) reduction, encoded by ubiB.
- Fe2+ + Protoporphyrin → 2 H+ + Protoheme in the cytosol. Ferrochelatase (EC 4.99.1.1), encoded by hemH.
- FADH2 + 2 Fe2+ + 2 IscS with bound sulfur + IscU scaffold protein → FAD + 6 H+ + 2 IscS sulfur acceptor protein + IscU with bound [2Fe-2S] cluster in the cytosol. ISC [2Fe-2S] Synthesis, encoded by cyaY and yfhO and SFV_2577.
- 4 H+ + IscU with bound [2Fe-2S] cluster → [2Fe-2S] iron-sulfur cluster + IscU scaffold protein in the cytosol. ISC [2Fe-2S] Transfer, encoded by yfhF and SFV_2577.
- Fe2+ + Sirohydrochlorin → 3 H+ + Siroheme in the cytosol. Sirohydrochlorin ferrochelatase (EC 4.99.1.4), encoded by cysG.
- ATP + FADH2 + 2 Fe2+ + H2O + SufBCD scaffold complex + 2 SufSE with bound sulfur → ADP + FAD + 7 H+ + Phosphate + SufBCD with bound [2Fe-2S] cluster + 2 SufSE sulfur acceptor complex in the cytosol. SUF [2Fe-2S] Synthesis, encoded by cyaY and ynhE and ynhD and ynhC and ynhA and SFV_1703.
- ATP + FADH2 + 2 Fe2+ + H2O + SufBCD with bound [2Fe-2S] cluster + 2 SufSE with bound sulfur → ADP + FAD + 7 H+ + Phosphate + SufBCD with two bound [2Fe-2S] clusters + 2 SufSE sulfur acceptor complex in the cytosol. SUF [2Fe-2S] Synthesis II, encoded by cyaY and ynhE and ynhD and ynhC and ynhA and SFV_1703.
- FADH2 + 2 H+ + SufBCD with two bound [2Fe-2S] clusters → FAD + SufBCD with bound [4Fe-4S] cluster in the cytosol. SUF [4Fe-4S] Reduction, encoded by ynhE and ynhD and ynhC.
- 4 H+ + SufBCD with bound [4Fe-4S] cluster → [4Fe-4S] iron-sulfur cluster + SufBCD scaffold complex in the cytosol. SUF [4Fe-4S] Transfer, encoded by ydiC and ynhE and ynhD and ynhC.
- [4Fe-4S] iron-sulfur cluster + 2 S-Adenosyl-L-methionine + H+ + NAD+ + Octanoate (protein bound) → [2Fe-2S] iron-sulfur cluster + 2 5'-Deoxyadenosine + 2 Fe2+ + Lipoate (protein bound) + 2 L-Methionine + NADH in the cytosol. Lipoate synthase, encoded by lipA.
- 5'-Deoxyadenosine + H2O → 5'-deoxyribose + Adenine in the cytosol. 5'-deoxyadenosine nuclosidase, encoded by pfs.
- [2Fe-1S] desulfurated iron-sulfur cluster + ATP + H2O + SufBCD scaffold complex + SufSE with bound sulfur → ADP + 5 H+ + Phosphate + SufBCD with bound [2Fe-2S] cluster + SufSE sulfur acceptor complex in the cytosol. SUF [2Fe-2S] regeneration, encoded by ynhE and ynhD and ynhC and ynhA and SFV_1703.
- 4 H+ + SufBCD with bound [2Fe-2S] cluster → [2Fe-2S] iron-sulfur cluster + SufBCD scaffold complex in the cytosol. SUF [2Fe-2S] Transfer, encoded by ydiC and ynhE and ynhD and ynhC.
- L-Cysteine + SufSE sulfur acceptor complex → L-Alanine + SufSE with bound sulfur in the cytosol. SUF Cysteine desulfuration, encoded by ynhA and SFV_1703.
- IscS with bound sulfur + MoaD Protein with bound AMP + NADH → AMP + IscS sulfur acceptor protein + MoaD Protein with thiocarboxylate + NAD+ in the cytosol. MoaD sulfuration (nadh, assumed), encoded by yfhO and moaD.
- Cyclic pyranopterin monophosphate + Copper + 2 MoaD Protein with thiocarboxylate → 5 H+ + 2 MoaD Protein with carboxylate + Molybdopterin in the cytosol. Molybdopterin synthase, encoded by moaD and moaE.
- ATP + H+ + MoaD Protein with carboxylate → MoaD Protein with bound AMP + Diphosphate in the cytosol. Molybdopterin synthase sulfurylase, encoded by moeB.
- ATP + H+ + Molybdopterin → Adenylated molybdopterin + Diphosphate in the cytosol. Molybdopterin adenylyltransferase (EC 2.7.7.75), encoded by mog.
- Molybdenum cofactor + Adenylated molybdopterin → AMP + Bis-molybdenum cofactor + Copper in the cytosol. Bis-molybdenum cofactor synthase, encoded by moeA.
- Bis-molybdenum cofactor + GTP + H+ → Bis-molybdopterin mono-guanine dinucleotide + Diphosphate in the cytosol. Bis-molybdopterin guanine dinucleotide synthase (single GDP), encoded by mobA or (mobA and mobB).
- Bis-molybdopterin mono-guanine dinucleotide + GTP + H+ → Bis-molybdopterin guanine dinucleotide + Diphosphate in the cytosol. Bis-molybdopterin guanine dinucleotide synthase, encoded by mobA or (mobA and mobB).
- Adenylated molybdopterin + Tungsten binding cofactor → AMP + Tungsten bispterin cofactor + Copper in the cytosol. Tungsten bispterin cofactor synthase, encoded by moeA.
- Tungsten bispterin cofactor + GTP + H+ → Tungsten bispterin cofactor mono-guanine dinucleotide + Diphosphate in the cytosol. Tungsten bispterin guanine dinucleotide synthase (single GDP), encoded by mobA or (mobA and mobB).
- Tungsten bispterin cofactor mono-guanine dinucleotide + GTP + H+ → Tungsten bispterin cofactor guanine dinucleotide + Diphosphate in the cytosol. Tungsten bispterin guanine dinucleotide synthase, encoded by mobA or (mobA and mobB).
- 2 H+ + Molybdate + Adenylated molybdopterin → AMP + Copper + H2O + Molybdenum cofactor in the cytosol. Molybdenum cofactor synthase, encoded by moeA.
- GTP + H+ + Molybdenum cofactor → Molybdopterin guanine dinucleotide + Diphosphate in the cytosol. Molybdopterin guanine dinucleotide synthase, encoded by mobA or (mobA and mobB).
- 2 H+ + Adenylated molybdopterin + Tungstate → AMP + Copper + H2O + Tungsten binding cofactor in the cytosol. Tungsten pterin cofactor synthase, encoded by moeA.
- ATP + L-Cysteine + 1-deoxy-D-xylulose 5-phosphate + L-Tyrosine → 4-Hydroxy-benzyl alcohol + 4-Methyl-5-(2-phosphoethyl)-thiazole + L-Alanine + AMP + CO2 + H2O + H+ + Diphosphate in the cytosol. Thiazole phosphate synthesis, encoded by yfhO and thiF and (thiH and thiG) and yajK and thiS.
- ATP + L-Cysteine + L-Glutamate → ADP + Gamma-L-Glutamyl-L-cysteine + H+ + Phosphate in the cytosol. Gamma-glutamylcysteine synthetase (EC 6.3.2.2), encoded by gshA.
- ATP + Gamma-L-Glutamyl-L-cysteine + Glycine → ADP + Reduced glutathione + H+ + Phosphate in the cytosol. Glutathione synthetase (EC 6.3.2.3), encoded by gshB.
- Formaldehyde + Reduced glutathione ⇌ Hydroxymethylglutathione in the cytosol. Formaldehyde glutathione ligase (spontaneous) (EC 4.4.1.22), spontaneous (no gene).
- Oxidized glutathione + H+ + NADPH ⇌ 2 Reduced glutathione + NADP+ in the cytosol. Glutathione oxidoreductase (EC 1.8.1.7), encoded by gor.
- ATP + L-Glutamate + TRNA (Glu) → AMP + L-Glutamyl-tRNA(Glu) + Diphosphate in the cytosol. Glutamyl-tRNA synthetase (EC 6.1.1.17, 6.1.1.24), encoded by gltX.
- L-Glutamyl-tRNA(Glu) + H+ + NADPH → L-Glutamate 1-semialdehyde + NADP+ + TRNA (Glu) in the cytosol. Glutamyl-tRNA reductase (EC 1.2.1.70), encoded by hemA.
- L-Glutamate 1-semialdehyde ⇌ 5-Amino-4-oxopentanoate in the cytosol. Glutamate-1-semialdehyde aminotransferase (EC 5.4.3.8), encoded by hemL.
- 2 5-Amino-4-oxopentanoate → 2 H2O + H+ + Porphobilinogen in the cytosol. Porphobilinogen synthase (EC 4.2.1.24), encoded by hemB.
- H2O + 4 Porphobilinogen → Hydroxymethylbilane + 4 Ammonium in the cytosol. Hydroxymethylbilane synthase (EC 2.5.1.61, 4.3.1.8), encoded by hemC.
- Hydroxymethylbilane → H2O + Uroporphyrinogen III in the cytosol. Uroporphyrinogen-III synthase (EC 4.2.1.75), encoded by hemD.
- 2 S-Adenosyl-L-methionine + Uroporphyrinogen III → 2 S-Adenosyl-L-homocysteine + Dihydrosirohydrochlorin + H+ in the cytosol. Uroporphyrinogen methyltransferase (EC 2.1.1.107), encoded by hemX or cysG.
- Dihydrosirohydrochlorin + NAD+ → H+ + NADH + Sirohydrochlorin in the cytosol. Sirohydrochlorin dehydrogenase (NAD) (EC 1.3.1.76), encoded by cysG.
- Co2+ + Dihydrosirohydrochlorin → Cobalt-precorrin-2 + 2 H+ in the cytosol. Sirohydrochlorin cobaltochelatase (EC 4.99.1.3), encoded by cysG.
- 4 H+ + Uroporphyrinogen III → 4 CO2 + Coproporphyrinogen III in the cytosol. Uroporphyrinogen decarboxylase (uroporphyrinogen III) (EC 4.1.1.37), encoded by hemE.
- Coproporphyrinogen III + 2 H+ + O2 → 2 CO2 + 2 H2O + Protoporphyrinogen IX in the cytosol. Coproporphyrinogen oxidase (O2 required) (EC 1.3.3.3), encoded by hemF.
- 1.5 O2 + Protoporphyrinogen IX → 3 H2O + Protoporphyrin in the cytosol. Protoporphyrinogen oxidase (aerobic) (EC 1.3.3.4), encoded by hemG.
- 3 Fumarate + Protoporphyrinogen IX → Protoporphyrin + 3 Succinate in the cytosol. Protoporphyrinogen oxidase (anaerobic) (EC 1.3.3.4), encoded by hemG.
- 2 S-Adenosyl-L-methionine + Coproporphyrinogen III → 2 CO2 + 2 5'-Deoxyadenosine + 2 L-Methionine + Protoporphyrinogen IX in the cytosol. Oxygen Independent coproporphyrinogen-III oxidase (EC 1.3.98.3, 1.3.99.22), encoded by hemN.
- L-Glutamate + 2-Oxo-3-hydroxy-4-phosphobutanoate ⇌ 2-Oxoglutarate + O-Phospho-4-hydroxy-L-threonine in the cytosol. O-Phospho-4-hydroxy-L-threonine:2-oxoglutarate aminotransferase (EC 2.6.1.52), encoded by serC.
- 2-Oxoglutarate + H+ + Isochorismate → 2-succinyl-5-enolpyruvyl-6-hydroxy-3-cyclohexene-1-carboxylate + CO2 in the cytosol. 2-succinyl-5-enolpyruvyl-6-hydroxy-3-cyclohexene-1-carboxylate synthase (EC 2.2.1.9), encoded by menD.
- 2-succinyl-5-enolpyruvyl-6-hydroxy-3-cyclohexene-1-carboxylate → 2-Succinyl-6-hydroxy-2,4-cyclohexadiene-1-carboxylate + Pyruvate in the cytosol. 2-succinyl-6-hydroxy-2,4-cyclohexadiene 1-carboxylate synthase (EC 4.2.99.20), encoded by yfbB.
- 2-Succinyl-6-hydroxy-2,4-cyclohexadiene-1-carboxylate → H2O + O-Succinylbenzoate in the cytosol. O-succinylbenzoate-CoA synthase (EC 4.2.1.113), encoded by menC.
- ATP + CoA + O-Succinylbenzoate → AMP + Diphosphate + O-Succinylbenzoyl-CoA in the cytosol. O-succinylbenzoate-CoA ligase (EC 6.2.1.26), encoded by menE.
- H+ + O-Succinylbenzoyl-CoA → 1,4-dihydroxy-2-napthoyl-CoA + H2O in the cytosol. 1,4-dihydroxy-2-napthoyl-CoA synthase, encoded by menB.
- 1,4-dihydroxy-2-napthoyl-CoA + H2O → CoA + 1,4-Dihydroxy-2-naphthoate + H+ in the cytosol. 1,4-dihydroxy-2-napthoyl-CoA thioesterase, encoded by ybgC.
- O-Succinylbenzoyl-CoA → CoA + 1,4-Dihydroxy-2-naphthoate in the cytosol. Naphthoate synthase (EC 4.1.3.36), encoded by menB.
- H2O + O-Phospho-4-hydroxy-L-threonine → 4-Hydroxy-L-threonine + Phosphate in the cytosol. 4-Hydroxy-L-threonine synthase (EC 4.2.3.1), encoded by thrC.
- 4-Hydroxy-L-threonine + ATP → ADP + H+ + O-Phospho-4-hydroxy-L-threonine in the cytosol. 4-Hydroxy-L-threonine kinase (EC 2.7.1), encoded by thrB.
- 5-amino-1-(5-phospho-D-ribosyl)imidazole + H2O + NAD+ → 4-Amino-2-methyl-5-phosphomethylpyrimidine + 2 Formate + 3 H+ + NADH in the cytosol. 4-amino-2-methyl-5-phosphomethylpyrimidine synthetase, encoded by thiC.
- 4-Amino-2-methyl-5-phosphomethylpyrimidine + ATP → 2-Methyl-4-amino-5-hydroxymethylpyrimidine diphosphate + ADP in the cytosol. Phosphomethylpyrimidine kinase (EC 2.7.4.7), encoded by thiD.
- 2-Methyl-4-amino-5-hydroxymethylpyrimidine diphosphate + H2O → 4-Amino-2-methyl-5-phosphomethylpyrimidine + H+ + Phosphate in the cytosol. 2-Methyl-4-amino-5-hydroxymethylpyrimidine diphosphatase, encoded by cof or SFV_1169.
- L-Aspartate + H+ → Beta-Alanine + CO2 in the cytosol. Aspartate 1-decarboxylase (EC 4.1.1.15, 4.1.1.11), encoded by panD.
- Beta-Alanine + ATP + (R)-Pantoate → AMP + H+ + (R)-Pantothenate + Diphosphate in the cytosol. Pantothenate synthase (EC 6.3.2.1), encoded by panC.
- ATP + (R)-Pantothenate → D-4'-Phosphopantothenate + ADP + H+ in the cytosol. Pantothenate kinase (EC 2.7.1.33), encoded by coaA.
- D-4'-Phosphopantothenate + CTP + L-Cysteine → N-((R)-4-Phosphopantothenoyl)-L-cysteine + CMP + H+ + Diphosphate in the cytosol. Phosphopantothenate-cysteine ligase (EC 6.3.2.5), encoded by dfp.
- N-((R)-4-Phosphopantothenoyl)-L-cysteine + H+ → CO2 + Pantetheine 4'-phosphate in the cytosol. Phosphopantothenoylcysteine decarboxylase (EC 4.1.1.36), encoded by dfp.
- ATP + H+ + Pantetheine 4'-phosphate → Dephospho-CoA + Diphosphate in the cytosol. Pantetheine-phosphate adenylyltransferase (EC 2.7.7.3), encoded by kdtB.
- ATP + Dephospho-CoA → ADP + CoA + H+ in the cytosol. Dephospho-CoA kinase (EC 2.7.1.24), encoded by yacE.
- ATP + Dephospho-CoA → 2'-(5''-triphosphoribosyl)-3'-dephospho-CoA + Adenine in the cytosol. Triphosphoribosyl-dephospho-CoA synthase (EC 2.4.2.52), encoded by citG.
- Chorismate → 4-Hydroxybenzoate + Pyruvate in the cytosol. Chorismate pyruvate lyase (EC 4.1.3.40), encoded by ubiC.
- GTP + H2O → Cyclic pyranopterin monophosphate + Diphosphate in the cytosol. Cyclic pyranopterin monophosphate synthase (EC 4.1.99.18), encoded by moaA and moaC.
- 2,3-dihydroxybenzoylserine + H2O → 2,3-Dihydroxybenzoate + L-Serine in the cytosol. 2,3-dihydroxybenzoylserine hydrolase, no gene assigned.
- 2,3-Dihydro-2,3-dihydroxybenzoate + NAD+ ⇌ 2,3-Dihydroxybenzoate + H+ + NADH in the cytosol. 2,3-dihydro-2,3-dihydroxybenzoate dehydrogenase (EC 1.3.1.28), encoded by entA.
- 2,3-Dihydroxybenzoate + ATP + H+ → (2,3-Dihydroxybenzoyl)adenylate + Diphosphate in the cytosol. 2,3-dihydroxybenzoate adenylate synthase (EC 2.7.7.58), encoded by entE.
- 3 (2,3-Dihydroxybenzoyl)adenylate + 3 L-seryl-AMP → 6 AMP + Enterochelin + 9 H+ in the cytosol. Enterochelin synthase, encoded by entD.
- ATP + H+ + L-Serine ⇌ Diphosphate + L-seryl-AMP in the cytosol. (L-seryl)adenylate synthase, encoded by entF.
- D-Ribulose 5-phosphate → 3,4-dihydroxy-2-butanone 4-phosphate + Formate + H+ in the cytosol. 3,4-Dihydroxy-2-butanone-4-phosphate synthase (EC 4.1.99.12), encoded by ribB.
- 4-(1-D-Ribitylamino)-5-aminouracil + 3,4-dihydroxy-2-butanone 4-phosphate → 6,7-Dimethyl-8-(1-D-ribityl)lumazine + 2 H2O + Phosphate in the cytosol. Riboflavin synthase (EC 2.5.1.9, 2.5.1.78), encoded by ribE.
- 2 6,7-Dimethyl-8-(1-D-ribityl)lumazine → 4-(1-D-Ribitylamino)-5-aminouracil + Riboflavin in the cytosol. Riboflavin synthase (EC 2.5.1.9), encoded by ribH.
- H+ + NADPH + Riboflavin → NADP+ + Reduced riboflavin in the cytosol. Flavin reductase (EC 1.5.1.41, 1.5.1.30), encoded by ubiB or (cysI and cysJ).
- H+ + NADH + Riboflavin → NAD+ + Reduced riboflavin in the cytosol. Flavin reductase (NAD) (EC 1.5.1.41, 1.5.1.36), encoded by ubiB.
- ATP + Riboflavin → ADP + FMN + H+ in the cytosol. Riboflavin kinase (EC 2.7.1.26), encoded by ribF.
- FMN + H+ + NADPH → Reduced FMN + NADP+ in the cytosol. FMN reductase (EC 1.5.1.38, 1.5.1.39, 1.5.1.-), encoded by ubiB or ycbP or (cysI and cysJ).
- ATP + FMN + H+ → FAD + Diphosphate in the cytosol. FMN adenylyltransferase (EC 2.7.7.2), encoded by ribF.
- FMN + H+ + NADH → Reduced FMN + NAD+ in the cytosol. FMN reductase (EC 1.5.1.41, 1.5.1.42, 1.5.1.36, 1.5.1.39, 1.5.1.-), encoded by ycbP or ubiB.
- D-biotin d-sulfoxide + H+ + NADH → Biotin + H2O + NAD+ in the cytosol. Biotin sulfoxide reductase, encoded by bisC.
- D-biotin d-sulfoxide + H+ + NADPH → Biotin + H2O + NADP+ in the cytosol. Biotin sulfoxide reductase (EC 1.-.-.-), encoded by bisC.
- ATP + 1-deoxy-D-xylulose → ADP + 1-deoxy-D-xylulose 5-phosphate + H+ in the cytosol. 1-Deoxy-D-xylulose kinase (EC 2.7.1), encoded by xylB.
- D-Erythrose 4-phosphate + H2O + NAD+ ⇌ 4-Phospho-D-erythronate + 2 H+ + NADH in the cytosol. Erythrose 4-phosphate dehydrogenase (EC 1.2.1.72), encoded by epd or gapA.
- 4-Phospho-D-erythronate + NAD+ ⇌ H+ + NADH + 2-Oxo-3-hydroxy-4-phosphobutanoate in the cytosol. Erythronate 4-phosphate (4per) dehydrogenase (EC 1.1.1.290), encoded by pdxB.
- ATP + Cobinamide + H+ ⇌ Adenosyl cobinamide + Inorganic triphosphate in the cytosol. Cobinamide adenyltransferase (EC 2.5.1.17), encoded by btuR.
- Adenosyl cobinamide + ATP → Adenosyl cobinamide phosphate + ADP + H+ in the cytosol. Adenosyl cobinamide kinase (EC 2.7.1.156), encoded by cobU.
- Adenosyl cobinamide phosphate + GTP + H+ → Adenosine-GDP-cobinamide + Diphosphate in the cytosol. Adenosyl cobinamide phosphate guanyltransferase (EC 2.7.7.62), encoded by cobU.
- Adenosine-GDP-cobinamide + N1-(alpha-D-ribosyl)-5,6-dimethylbenzimidazole → Adenosylcobalamin + GMP + H+ in the cytosol. Adenosylcobalamin 5'-phosphate synthase (EC 2.7.8.26), encoded by cobS.
- ATP + Cob(I)alamin + H+ ⇌ Adenosylcobalamin + Inorganic triphosphate in the cytosol. Cob(I)alamin adenosyltransferase (EC 2.5.1.17), encoded by btuR.
- N1-(5-Phospho-alpha-D-ribosyl)-5,6-dimethylbenzimidazole + Adenosine-GDP-cobinamide → Adenosylcobalamin-phosphate + GMP + H+ in the cytosol. Adenosylcobalamin phosphate synthase, encoded by cobS.
- Adenosylcobalamin-phosphate [cytosol] + H2O [periplasm] → Adenosylcobalamin [cytosol] + Phosphate [periplasm]. Adenosylcobalamin phosphate phosphatase, encoded by phpB.
- FAD + H+ + NADH → FADH2 + NAD+ in the cytosol. FAD reductase (EC 1.5.1.37, 1.5.1.36, 1.5.1.45), encoded by ubiB.
- FAD + H+ + NADPH → FADH2 + NADP+ in the cytosol. FAD reductase (EC 1.5.1.45, 1.5.1.30), encoded by cysI and cysJ.
- ATP + GDP → AMP + H+ + Guanosine 3',5'-bis(diphosphate) in the cytosol. GDP diphosphokinase (EC 2.7.6.5), encoded by relA or spoT.
- H2O + Guanosine 3',5'-bis(diphosphate) → GDP + Diphosphate in the cytosol. Guanosine-3',5'-bis(diphosphate) 3'-diphosphatase (EC 3.1.7.2), encoded by spoT.
- Chorismate ⇌ Isochorismate in the cytosol. Isochorismate synthase (EC 5.4.4.2), encoded by menF.
- H2O + Isochorismate → 2,3-Dihydro-2,3-dihydroxybenzoate + Pyruvate in the cytosol. Isochorismatase (EC 3.3.2.1), encoded by entB.
- 4-Methyl-5-(2-hydroxyethyl)-thiazole + ATP → 4-Methyl-5-(2-phosphoethyl)-thiazole + ADP + H+ in the cytosol. Hydroxyethylthiazole kinase (EC 2.7.1.50), encoded by thiM.
- 4-Amino-5-hydroxymethyl-2-methylpyrimidine + ATP → 4-Amino-2-methyl-5-phosphomethylpyrimidine + ADP + H+ in the cytosol. Hydroxymethylpyrimidine kinase (ATP) (EC 2.7.1.49), encoded by thiD or pdxK.
- S-Adenosyl-L-methionine + Malonyl CoA → S-Adenosyl-L-homocysteine + Malonyl-CoA methyl ester in the cytosol. Malonyl-CoA methyltransferase, encoded by bioC.
- H+ + Malonyl-[acyl-carrier protein] + Malonyl-CoA methyl ester → CO2 + CoA + 3-Oxo-glutaryl-[acyl-carrier protein] methyl ester in the cytosol. 3-Oxo-glutaryl-[ACP] methyl ester synthase, encoded by fabH.
- H+ + NADPH + 3-Oxo-glutaryl-[acyl-carrier protein] methyl ester → 3-Hydroxyglutaryl-[acyl-carrier protein] methyl ester + NADP+ in the cytosol. 3-Oxo-glutaryl-[ACP] methyl ester reductase, encoded by fabG.
- 3-Hydroxyglutaryl-[acyl-carrier protein] methyl ester → Enoylglutaryl-[acyl-carrier protein] methyl ester + H2O in the cytosol. 3-Oxo-glutaryl-[ACP] methyl ester dehydratase (EC 4.2.1.59), encoded by fabZ.
- Enoylglutaryl-[acyl-carrier protein] methyl ester + H+ + NADPH → Glutaryl-[acyl-carrier protein] methyl ester + NADP+ in the cytosol. Enoylglutaryl-[ACP] methyl ester reductase (EC 1.3.1.10), encoded by fabI.
- Glutaryl-[acyl-carrier protein] methyl ester + H+ + Malonyl-[acyl-carrier protein] → Acyl carrier protein + CO2 + 3-Oxo-pimeloyl-[acyl-carrier protein] methyl ester in the cytosol. 3-Oxo-pimeloyl-[ACP] methyl ester synthase, encoded by fabB.
- H+ + NADPH + 3-Oxo-pimeloyl-[acyl-carrier protein] methyl ester → 3-Hydroxypimeloyl-[acyl-carrier protein] methyl ester + NADP+ in the cytosol. 3-Oxo-pimeloyl-[ACP] methyl ester reductase, encoded by fabG.
- 3-Hydroxypimeloyl-[acyl-carrier protein] methyl ester → Enoylpimeloyl-[acyl-carrier protein] methyl ester + H2O in the cytosol. 3-Oxo-pimeloyl-[ACP] methyl ester dehydratase (EC 4.2.1.59), encoded by fabZ.
- Enoylpimeloyl-[acyl-carrier protein] methyl ester + H+ + NADPH → NADP+ + Pimeloyl-[acyl-carrier protein] methyl ester in the cytosol. Enoylpimeloyl-[ACP] methyl ester reductase (EC 1.3.1.10), encoded by fabI.
- H2O + Pimeloyl-[acyl-carrier protein] methyl ester → Methanol + Pimeloyl-[acyl-carrier protein] in the cytosol. Pimeloyl-[ACP] methyl ester esterase (EC 3.1.1.85), encoded by bioH.
- H+ + Octanoyl-ACP (n-C8:0ACP) → Acyl carrier protein + Octanoate (protein bound) in the cytosol. Lipoyl(octanoyl) transferase, encoded by lipB.
- 3-Methyl-2-oxobutanoate + H2O + 5,10-Methylenetetrahydrofolate → 2-Dehydropantoate + 5,6,7,8-Tetrahydrofolate in the cytosol. 3-methyl-2-oxobutanoate hydroxymethyltransferase (EC 2.1.2.11), encoded by panB.
- 2-Dehydropantoate + H+ + NADPH → NADP+ + (R)-Pantoate in the cytosol. 2-dehydropantoate 2-reductase (EC 1.1.1.169), encoded by apbA or ilvC.
- H2O + NAD+ → AMP + 2 H+ + NMN in the cytosol. NAD diphosphatase (EC 3.6.1.22, 3.6.1.9), encoded by yjaD or lig.
- ATP + H+ + NMN → NAD+ + Diphosphate in the cytosol. Nicotinamide-nucleotide adenylyltransferase (EC 2.7.7.18, 2.7.7.1), encoded by nadR or ybeN.
- H2O + NMN → Ammonium + Nicotinate D-ribonucleotide in the cytosol. Nicotinamide-nucleotide amidase (EC 3.5.1.42), no gene assigned.
- 5,6-Dimethylbenzimidazole + Nicotinate D-ribonucleotide → N1-(5-Phospho-alpha-D-ribosyl)-5,6-dimethylbenzimidazole + H+ + Nicotinate in the cytosol. Nicotinate-nucleotide dimethylbenzimidazole phosphoribosyltransferase (EC 2.4.2.21), encoded by cobT.
- N1-(5-Phospho-alpha-D-ribosyl)-5,6-dimethylbenzimidazole + H2O → Phosphate + N1-(alpha-D-ribosyl)-5,6-dimethylbenzimidazole in the cytosol. Alpha-ribazole 5-phosphate phosphatase (EC 3.1.3.73), encoded by phpB.
- ATP + H2O + Nicotinate + 5-Phospho-alpha-D-ribose 1-diphosphate → ADP + Nicotinate D-ribonucleotide + Phosphate + Diphosphate in the cytosol. Nicotinic acid mononucleotide pyrophosphorylase (EC 6.3.4.21), encoded by pncB.
- H2O + NMN → H+ + Nicotinamide + Alpha-D-Ribose 5-phosphate in the cytosol. NMN nucleosidase (EC 3.2.2.14), no gene assigned.
- H2O + Nicotinamide → Nicotinate + Ammonium in the cytosol. Nicotinamidase (EC 3.5.1.19), encoded by ydjB.
- ATP + NAD+ → ADP + H+ + NADP+ in the cytosol. NAD kinase (EC 2.7.1.23), encoded by yfjB.
- H2O + NAD+ → ADPribose + H+ + Nicotinamide in the cytosol. NAD nucleosidase (EC 3.5.1.-, 3.2.2.5, 3.2.2.6), no gene assigned.
- Reduced glutathione + H2O → Cys Gly + L-Glutamate in the periplasm. Glutathione hydralase (periplasmic) (EC 3.4.19.13), encoded by ggt.
- H2O + NADP+ → NAD+ + Phosphate in the cytosol. NADP phosphatase (EC 3.1.3.2, 3.1.3.-, 3.1.3.1), no gene assigned.
- ATP + Deamino-NAD+ + Ammonium → AMP + H+ + NAD+ + Diphosphate in the cytosol. NAD synthase (nh3) (EC 6.3.5.1, 6.3.1.5), encoded by nadE.
- GTP + H2O → 2-Amino-4-hydroxy-6-(erythro-1,2,3-trihydroxypropyl)dihydropteridine triphosphate + Formate + H+ in the cytosol. GTP cyclohydrolase I (EC 3.5.4.16), encoded by folE.
- 2-Amino-4-hydroxy-6-(erythro-1,2,3-trihydroxypropyl)dihydropteridine triphosphate + H2O → Acetaldehyde + 6-carboxy-5,6,7,8-tetrahydropterin + H+ + Inorganic triphosphate in the cytosol. 6-carboxy-5,6,7,8-tetrahydropterin synthase (EC 4.1.2.50), encoded by ygcM.
- 6-carboxy-5,6,7,8-tetrahydropterin + H+ → 7-deaza-7-carboxyguanine + Ammonium in the cytosol. 7-deaza-7-carboxyguanine synthase (EC 4.3.99.3), no gene assigned.
- ATP + 7-deaza-7-carboxyguanine + Ammonium → ADP + H2O + H+ + Phosphate + 7-cyano-7-carbaguanine in the cytosol. 7-cyano-7-carbaguanine synthase (EC 6.3.4.20), encoded by ybaX.
- 3 H+ + 2 NADPH + 7-cyano-7-carbaguanine → 2 NADP+ + 7-aminomethyl-7-deazaguanine in the cytosol. 7-cyano-7-deazaguanine reductase (EC 1.7.1.13), encoded by yqcD.
- 2-Amino-4-hydroxy-6-(erythro-1,2,3-trihydroxypropyl)dihydropteridine triphosphate ⇌ Dihydromonapterin-triphosphate in the cytosol. Dihydroneopterin triphosphate 2'-epimerase (EC 5.1.99.), encoded by folX.
- 2-Amino-4-hydroxy-6-(erythro-1,2,3-trihydroxypropyl)dihydropteridine triphosphate + H2O → Dihydroneopterin monophosphate + H+ + Diphosphate in the cytosol. Dihydroneopterin triphosphate pyrophosphatase (EC 3.6.1.67), encoded by mutT or ntpA.
- Dihydroneopterin monophosphate + H2O → Dihydroneopterin + Phosphate in the cytosol. Dihydroneopterin monophosphate dephosphorylase (EC 3.6.1.-), no gene assigned.
- Dihydroneopterin ⇌ 6-hydroxymethyl dihydropterin + Glycolaldehyde in the cytosol. Dihydroneopterin aldolase reversible (EC 4.1.2.25), encoded by ygiG.
- 6-hydroxymethyl dihydropterin + ATP → 6-hydroxymethyl-dihydropterin pyrophosphate + AMP + H+ in the cytosol. 6-hydroxymethyl-dihydropterin pyrophosphokinase (EC 2.7.6.3), encoded by folK.
- Dihydroneopterin ⇌ Dihydromonapterin in the cytosol. Dihydroneopterin epimerase, encoded by ygiG.
- Dihydromonapterin + H+ + NADPH → NADP+ + Tetrahydromonapterin in the cytosol. Dihydromonapterin reductase, encoded by ydgB.
- GTP + 3 H2O → 2,5-Diamino-6-(ribosylamino)-4-(3H)-pyrimidinone 5'-phosphate + Formate + 2 H+ + Diphosphate in the cytosol. GTP cyclohydrolase II (25drapp) (EC 3.5.4.25), encoded by ribA.
- 2,5-Diamino-6-(ribosylamino)-4-(3H)-pyrimidinone 5'-phosphate + H2O + H+ → 5-Amino-6-(5'-phosphoribosylamino)uracil + Ammonium in the cytosol. Diaminohydroxyphosphoribosylaminopryrimidine deaminase (25drapp) (EC 3.5.4.26), encoded by ribD.
- 5-Amino-6-(5'-phosphoribosylamino)uracil + H+ + NADPH → 5-Amino-6-(5'-phosphoribitylamino)uracil + NADP+ in the cytosol. 5-amino-6-(5-phosphoribosylamino)uracil reductase (EC 1.1.1.193), encoded by ribD.
- 5-Amino-6-(5'-phosphoribitylamino)uracil + H2O → 4-(1-D-Ribitylamino)-5-aminouracil + Phosphate in the cytosol. Pyrimidine phosphatase (EC 3.1.3.104, 3.1.3.-), no gene assigned.
- ATP + GTP → AMP + Guanosine 3'-diphosphate 5'-triphosphate + H+ in the cytosol. GTP diphosphokinase (EC 2.7.6.5), encoded by relA.
- Guanosine 3'-diphosphate 5'-triphosphate + H2O → GTP + Diphosphate in the cytosol. Guanosine 3'-diphosphate 5'-triphosphate 3'-diphosphatase (EC 3.1.7.2), encoded by spoT.
- Guanosine 3'-diphosphate 5'-triphosphate + H2O → H+ + Phosphate + Guanosine 3',5'-bis(diphosphate) in the cytosol. Guanosine-5'-triphosphate,3'-diphosphate diphosphatase (EC 3.6.1.40, 3.6.1.11), encoded by gppA.
- S-Formylglutathione + H2O → Formate + Reduced glutathione + H+ in the cytosol. S-Formylglutathione hydralase (EC 3.1.2.12), encoded by yeiG.
- Dihydroxyacetone phosphate + Iminoaspartate → 2 H2O + Phosphate + Quinolinate in the cytosol. Quinolinate synthase (EC 2.5.1.72), encoded by nadA.
- 2 H+ + 5-Phospho-alpha-D-ribose 1-diphosphate + Quinolinate → CO2 + Nicotinate D-ribonucleotide + Diphosphate in the cytosol. Nicotinate-nucleotide diphosphorylase (carboxylating) (EC 2.4.2.19), encoded by nadC.
- S-Adenosyl-L-methionine + NADPH + L-Tyrosine → P-Cresol + 5'-Deoxyadenosine + Dehydroglycine + H+ + L-Methionine + NADP+ in the cytosol. Tyrosine lyase (EC 4.1.99.19), encoded by thiG.
- ATP + Thiamin → ADP + H+ + Thiamin monophosphate in the cytosol. Thiamine kinase (EC 2.7.1.89), encoded by ycfN.
- H2O + NMN → Phosphate + N Ribosylnicotinamide in the extracellular space. Nmn hydrolysis (EC 3.1.3.5, 3.1.3.-), encoded by ygcM.
- ATP + N Ribosylnicotinamide → ADP + H+ + NMN in the cytosol. Ribosylnicotinamide kinase (EC 2.7.1.22), encoded by nadR.

Genes: cof, SFV_1169, thrC, pfs, cobU, yhhU, acpS, pabC, pabA, pabB, cobS, glyA, ybjU, ribD, bioA, ubiE, thiC, bioF, yqcD, panD, ychB, ubiC, ygcM, moaA, moaC, hemF, hemN, moeA, entA, entE, mobA, mobB, ydgB, folA, folC, menA, menB, ybgC, ygiG, ribB, bioD, folP, bisC, folX, ispA, lytB, ubiG, bioB, mutT, ntpA, yacE, apbA, ilvC, yaeM, dxs, fabI, entD, xylB, epd, gapA, btuR, ubiB, cysI, cysJ, hemH, ycbP, hemL, ybaX, ytfE, ribF, gshA, relA, spoT, hemA, gltX, yfhO, SFV_2577, cyaY, ubiA, yfhF, menF, entB, thiM, hemC, thiD, pdxK, folK, SFV_2937, bioC, lipB, lipA, fldB, gcpE, fldA, ygbB, ygbP, moaD, panB, mog, moaE, moeB, yjaD, lig, gor, yfjB, ggt, nadE, pncB, gshB, nadR, ybeN, folE, ydjB, cobT, nadC, ribA, gppA, ispB, fabZ, fabG, fabH, serC, yleB, ubiH, yigC, ubiX, yigR, ybhA, fabB, pdxB, panC, pdxH, pdxA, pdxJ, hemB, dfp, hemG, bioH, coaA, kdtB, pdxY, yigL, yeiG, yfbB, cysG, nadA, ribE, ribH, menE, menC, phpB, ynhE, ynhD, ynhC, ynhA, SFV_1703, ydiC, thiF, thiH, yajK, thiS, thiG, ycfN, thiL, thiE, citG, yaeS, hemX, hemD, hemE, thrB, menD, entF